Methylglyoxal Metabolism in Escherichia coli UMN026
Subsystem of iECUMN_1333, a genome-scale metabolic model of Escherichia coli UMN026. It holds 9 reactions and 8 genes.

- Aminoacetone + H2O + O2 → Hydrogen peroxide + Methylglyoxal + Ammonium in the cytosol. Aminoacetone:oxygen oxidoreductase(deaminating)(flavin-containing) (EC 1.4.3.4, 1.4.3.21, 1.4.3.6), no gene assigned.
- H+ + Methylglyoxal + NADPH → Acetol cytosol + NADP+ in the cytosol. Aldose reductase (methylglyoxal) (EC 1.1.1.-), encoded by dkgA or dkgB or yeaE or yghZ.
- H2O + Methylglyoxal → H+ + D-Lactate in the cytosol. Glyoxalase III (EC 4.2.1.130), no gene assigned.
- H+ + Methylglyoxal + NADH → D-Lactaldehyde + NAD+ in the cytosol. D-Lactaldehyde:NAD+ 1-oxidoreductase (EC 1.1.1.79, 1.1.1.78), encoded by gldA.
- H+ + D-Lactaldehyde + NADH ⇌ (R)-Propane-1,2-diol + NAD+ in the cytosol. Lacaldehyde reductase (R-propane-1,2-diol forming) (EC 1.1.1.77), no gene assigned.
- H+ + Methylglyoxal + NADPH → L-Lactaldehyde + NADP+ in the cytosol. L-Lactaldehyde:NADP+ 1-oxidoreductase (EC 1.1.1.283, 1.2.1.49), no gene assigned.
- Reduced glutathione + Methylglyoxal → (R)-S-Lactoylglutathione in the cytosol. Lactoylglutathione lyase (EC 4.4.1.5), encoded by gloA.
- H2O + (R)-S-Lactoylglutathione → Reduced glutathione + H+ + D-Lactate in the cytosol. Hydroxyacylglutathione hydrolase (EC 3.1.2.6), encoded by gloB.
- Dihydroxyacetone phosphate → Methylglyoxal + Phosphate in the cytosol. Methylglyoxal synthase (EC 4.2.3.3), encoded by mgsA.